AMP biosynthesis via salvage pathway in Micrococcus luteus (Micrococcus lysodeikticus)

Class: Purine metabolism

Sub-pathway: AMP from ADP
Step 1 of 1: Adenylate kinase, gene adk, UniProt P33107, EC 2.7.4.3
  AMP + ATP = 2 ADP [RHEA:12973]
  Location: Cytoplasm
  Evidence for the pathway: by sequence model
